Curated chemical-gene interactions, Comparative Toxicogenomics Database
Organism: Mus musculus

Effects on cell and tissue processes:
- the compound results in decreased apoptotic process, in Myocytes, Cardiac (PMID 19772522)

Compound: Simendan (MeSH D000077464)
